Relations of Homo sapiens 2,5-dihydroxybenzoate in Recon X, through Pathway Commons
Pathway Commons derived these pairs by rule from the database's reactions. Any PMIDs belong to those reactions, and may not test the pair.

2,5-dihydroxybenzoate is produced from 2,5-dihydroxybenzaldehyde [PMID 11569919, 16143537].
2,5-dihydroxybenzoate is used to produce 2,5-dihydroxybenzaldehyde [PMID 11569919, 16143537].
2,5-dihydroxybenzoate reacts with hydrogen peroxide [PMID 11569919, 16143537].